Bacteriochlorophyll biosynthesis (light-independent) in Rhodospirillum rubrum

Class: Porphyrin-containing compound metabolism

Member: Light-independent protochlorophyllide reductase iron-sulfur ATP-binding protein, gene bchL, UniProt Q9L8J5, EC 1.3.7.7
  chlorophyllide a + oxidized 2[4Fe-4S]-[ferredoxin] + 2 ADP + 2 phosphate = protochlorophyllide a + reduced 2[4Fe-4S]-[ferredoxin] + 2 ATP + 2 H2O [RHEA:28202]
  Cofactors: [4Fe-4S] cluster
  Function: Component of the dark-operative protochlorophyllide reductase (DPOR) that uses Mg-ATP and reduced ferredoxin to reduce ring D of protochlorophyllide (Pchlide) to form chlorophyllide a (Chlide). This reaction is light-independent. The L component serves as a unique electron donor to the NB-component of the complex, and binds Mg-ATP.
  Evidence for the pathway: by sequence model
